Pathway figure: IRS proteins determine IR/IGF-1R signaling outcomes
Paper: Diversity of insulin and IGF signaling in breast cancer: implications for therapy. Michael W. Lero, et al. Mol Cell Endocrinol. ;527:111213-111213. PMC8035314, F4
Possible Homo sapiens genes, matched automatically to the figure's text: IRS1, CCND1, PIK3CA, PIK3CB, PIK3CD, PIK3CG, PIK3R3, PIK3R4, PIK3R5, PIK3R6, PIK3R1, PIK3R2, IRS2, SLC2A1

Caption: The IRS proteins are essential signaling intermediates of the IR and IGF-1R and they influence the functional response to pathway stimulation. Both IRS-1 and IRS-2 promote tumor cell survival by activating anti-apoptotic pathways in response to IR/IGF-1R stimulation. However, IRS-1 and IRS-2 also regulate distinct functions and their relative expression determines these outcomes. Breast carcinoma cells that express predominantly IRS-1 proliferate in response to IR/IGF-1R stimulation. IRS-1 localizes to the nucleus where it promotes the transcription of cell cycle regulatory genes. Breast carcinoma cells that express predominantly IRS-2 migrate and invade in response to IR/IGF-1R stimulation. IRS-2 signaling also regulates glucose uptake through GLUT-1, which enhances invasion.
